A compound

## Properties
* Formula: C16H21NO4
* Exact mass: 291.1471
* Mol weight: 291.34

## Classification
* Phytochemical compounds > Alkaloids > Alkaloids derived from ornithine > Tropane alkaloids

Name of this compound: Convolvine
KEGG compound C10856

## Cross-references
* CAS: 537-30-4
* PubChem: 13039
* KNApSAcK: C00002289
* NIKKAJI: J6.361D
